C1c-C1c:*-*:C1a+C1c+O1a-C1a+C1c+O1a; C1c-C1c:*-*:C1c+C6a+N1a-C1c+C6a+N1a
KEGG reaction class RC00527 (atom-type changes at the reaction centre, the different atoms and the matched atoms)

[Substrate-product pairs]
  L-Threonine / D-Threonine

[Reactions]
  L-Threonine <=> D-Threonine (R01467)
